A compound

[Properties]
- Sequence: Asp Ala Glu Phe Arg His Asp Ser Gly Tyr Glu Val His His Gln Lys Leu Val Phe Phe Ala Glu Asp Val Gly Ser Asn Lys Gly Ala Ile Ile Gly Leu Met Val Gly Gly Val Val
- Type: Peptide
- Organism: Homo sapiens

[Pathways]
- Alzheimer disease (map05010)
- Pathways of neurodegeneration - multiple diseases (map05022)

[Networks]
- Alzheimer disease (nt06460)
- Pathways of neurodegeneration (nt06466)
- Unfolded protein response (nt06534)

Name of this compound: Amyloid beta protein 40
KEGG compound C16514

[Cross-references]
- PubChem: 49661774
- ChEBI: 64645 64646
- J-GLOBAL: J2.803.011H
